MNXR145496: acetyl-[acyl-carrier-protein]: malonate S-[acyl-carrier-protein]transferase

Reaction: acetate (MNXM26) + Malonyl-acyl-carrierprotein- (MNXM731940) = Acetyl-ACP (MNXM727677) + malonate (MNXM730881)
Not balanced or not checked.
Compounds:
- acetate (MNXM26; chebi:30089), C2H3O2, charge -1, SMILES CC(=O)[O-]
- Malonyl-acyl-carrierprotein- (MNXM731940; seedM:cpd11492)
- Acetyl-ACP (MNXM727677; seedM:cpd11494)
- malonate (MNXM730881; chebi:15792), C3H2O4, charge -2, SMILES O=C([O-])CC(=O)[O-]
EC numbers: 2.3.1.187 (acetyl-S-ACP:malonate ACP transferase)

The same reaction in each source database:
- ModelSEED rxn14087 (acetyl-[acyl-carrier-protein]: malonate S-[acyl-carrier-protein]transferase; R08944; acetyl-[acyl-carrier-protein]: malonateS-[acyl-carrier-protein]transferase): H+ + Malonate + Acetyl-ACP = Acetate + Malonyl-acyl-carrierprotein-
